Pantothenate and CoA biosynthesis in Komagataella phaffii GS115
Subsystem of OptFlux repository model iLC915, a genome-scale metabolic model of Komagataella phaffii GS115. It holds 11 reactions and 10 genes.

- 2-Acetolactate_C5H8O4 + NADPH_C21H30N7O17P3 + H+_H -> NADP+_C21H29N7O17P3 + 2,3-Dihydroxy-3-methylbutanoate_C5H10O4 in the mitochondria. 2,3-Dihydroxy-3-methylbutanoate:NADP+ oxidoreductase (isomerizing), encoded by PAS_chr1-1_0432.
- 2,3-Dihydroxy-3-methylbutanoate_C5H10O4 -> 3-Methyl-2-oxobutanoic acid_C5H8O3 + H2O_H2O in the mitochondria. 2,3-Dihydroxy-3-methylbutanoate hydro-lyase, encoded by PAS_chr1-4_0458.
- Pantothenate_C9H17NO5 + ATP_C10H16N5O13P3 -> ADP_C10H15N5O10P2 + D-4'-Phosphopantothenate_C9H18NO8P in the cytoplasm. ATP:pantothenate 4'-phosphotransferase, encoded by PAS_chr1-1_0324.
- D-4'-Phosphopantothenate_C9H18NO8P + L-Cysteine_C3H7NO2S + ATP_C10H16N5O13P3 -> (R)-4'-Phosphopantothenoyl-L-cysteine_C12H23N2O9PS + Diphosphate_P2H4O7 + AMP_C10H14N5O7P in the cytoplasm. (R)-4'-Phosphopantothenate:L-cysteine ligase, encoded by PAS_chr2-2_0204.
- (R)-4'-Phosphopantothenoyl-L-cysteine_C12H23N2O9PS -> Pantetheine 4'-phosphate_C11H23N2O7PS + CO2_CO2 in the cytoplasm. N-[(R)-4'-Phosphopantothenoyl]-L-cysteine carboxy-lyase, encoded by PAS_chr2-1_0871 or PAS_chr3_1031.
- Pantetheine 4'-phosphate_C11H23N2O7PS + ATP_C10H16N5O13P3 -> Diphosphate_P2H4O7 + Dephospho-CoA_C21H35N7O13P2S in the cytoplasm. Dephospho-CoA nucleotidohydrolase, no gene assigned.
- Dephospho-CoA_C21H35N7O13P2S + ATP_C10H16N5O13P3 -> ADP_C10H15N5O10P2 + CoA_C21H36N7O16P3S in the cytoplasm. ATP:dephospho-CoA 3'-phosphotransferase, encoded by PAS_chr4_0477.
- Apo-[acyl-carrier-protein] + CoA_C21H36N7O16P3S -> Adenosine 3',5'-bisphosphate_C10H15N5O10P2 + Acyl-carrier protein_HSR in the cytoplasm. CoA:apo-[acyl-carrier-protein] pantetheinephosphotransferase, encoded by PAS_chr1-3_0190.
- H2O_H2O + Acyl-carrier protein_HSR -> Apo-[acyl-carrier-protein] + Pantetheine 4'-phosphate_C11H23N2O7PS in the cytoplasm. [Acyl-carrier-protein] 4'-pantetheine-phosphohydrolase, no gene assigned.
- H2O_H2O + 5,10-Methylenetetrahydrofolate_C20H23N7O6 + 3-Methyl-2-oxobutanoic acid_C5H8O3 -> Tetrahydrofolate_C19H23N7O6 + 2-Dehydropantoate_C6H10O4 in the cytoplasm. 5,10-Methylenetetrahydrofolate:3-methyl-2-oxobutanoate, encoded by PAS_chr3_1012.
- NADPH_C21H30N7O17P3 + 2-Dehydropantoate_C6H10O4 + H+_H -> (R)-Pantoate_C6H12O4 + NADP+_C21H29N7O17P3 in the cytoplasm. (R)-Pantoate:NADP+ 2-oxidoreductase, encoded by PAS_chr4_0968.